Pathway figure: Astaxanthin acts via LRP-1 to inhibit inflammation and reverse lipopolysaccharide-induced M1/M2 polarization of microglial cells
Paper: Astaxanthin acts via LRP-1 to inhibit inflammation and reverse lipopolysaccharide-induced M1/M2 polarization of microglial cells. Xiaojun Wen, et al. Oncotarget. 2017 Sep 19;8(41):69370-69385. PMC5642485, F8
Automatic matches of the figure's words to Homo sapiens gene names (unchecked): JUN, LRP1, NFKBIA, IRF6

Caption: ATX promotes M2 and inhibits M1 polarization in LPS-stimulated BV2 cells by attenuating JNK and NF-κB pathway activation and inflammation through LRP-1. LRP-1 could either directly or indirectly mediate inhibition of inflammatory signaling pathways following LPS stimulation.
